A lipid-related gene of Mus musculus (LIPID MAPS Proteome Database).

EC Number: 2.3.1.199
Catalytic Activity: A very-long-chain acyl-CoA + malonyl-CoA = CoA + a very-long-chain 3-oxoacyl-CoA + CO(2).
Function: Condensing enzyme that catalyzes the synthesis of saturated and polyunsaturated very long chain fatty acids. Highest activity toward C18 acyl-CoAs (By similarity). {ECO:0000250}.
Similarity: Belongs to the ELO family. {ECO:0000305}.
Subcellular Location: Endoplasmic reticulum membrane {ECO:0000250}; Multi-pass membrane protein {ECO:0000250}.
KEGG pathways: Fatty acid elongation
Reactome pathways: Fatty Acyl-CoA Biosynthesis; Synthesis of very long-chain fatty acyl-CoAs
GO function: transferase activity (IEA)
GO process: fatty acid elongation, polyunsaturated fatty acid (IEA); fatty acid elongation, saturated fatty acid (ISS); very long-chain fatty acid biosynthetic process (ISS)
GO component: endoplasmic reticulum (ISS); integral component of membrane (IEA)
Domains: ELO family

Name of this entry: Elovl7, ELOVL family member 7, elongation of long chain fatty acids (yeast) (Mus musculus).